17beta-estradiol 3-sulfate(1-)
Type: small molecule
Organism: Homo sapiens
Identifier: CHEBI:136582

Targets:
- 17beta-estradiol 3-sulfate(1-) (small molecule) up-regulates the quantity of 17beta-estradiol (small molecule) as its precursor. PMID 7779757